pyridine
Eisenia fetida, Comparative Toxicogenomics Database, MeSH C023666

Effects on cell and tissue processes:
- [tebuconazole affects pyridine metabolic process] which results in decreased abundance of pyridine, in Body Regions (PMID 32151865)
